gentamicin 2'-N-acetyltransferase
EC 2.3.1.59
Class: Transferases > Acyltransferases > Transferring groups other than aminoacyl groups
Systematic name: acetyl-CoA:gentamicin-C1a N2'-acetyltransferase
Also called: gentamycin acetyltransferase II; gentamycin 2'-N-acetyltransferase; acetyl-CoA:gentamycin-C1a N2'-acetyltransferase

Reaction
acetyl-CoA + gentamicin C1a = CoA + N2'-acetylgentamicin C1a

Reactions in KEGG
Acetyl-CoA + Gentamicin C1a <=> CoA + N2'-Acetylgentamicin C1a (R03056)

Substrates
acetyl-CoA; gentamicin C1a

Products
CoA; N2'-acetylgentamicin C1a

Comment
The antibiotics gentamicin A, sisomicin, tobramycin, paromomycin, neomycin B, kanamycin B and kanamycin C can also act as acceptors.

Orthologs
aminoglycoside 2'-N-acetyltransferase I (aac2-I, K17840)

History
EC 2.3.1.59 created 1976

References
Benveniste R and Davies J. Aminoglycoside antibiotic-inactivating enzymes in actinomycetes similar to those present in clinical isolates of antibiotic-resistant bacteria. Proc Natl Acad Sci U S A 70:2276-80 (1973) PMID:4209515
